Organism: Aspergillus nidulans FGSC A4
Core enzymes: NR-PKS

Genes, in cluster order
- aptC (ANIA_06002; XP_663606.1; 417 aa, +): FAD-dependent monooxygenase AptC
- aptB (ANIA_06001; XP_663605.1; 309 aa, -): metallo-beta-lactamase-like thioesterase AptB
- aptA (ANIA_06000; XP_663604.1; 1792 aa, +): polyketide synthase AptA
- ANIA_05999 (XP_663603.1; 1173 aa, +): carbamoyl-phosphate synthetase ANIA_05999

References: PMID 18978088, doi:10.1128/AEM.01743-08

The cluster makes asperthecin (FunBGCs FBGC00233).